Dynamic changes of flavonoid biosynthetic pathways during the aging process
Key metabolic pathways of the aging process of Citri Grandis Exocarpium and its identified potential metabolites associated with antioxidant activity. Xiaoting Zhu, et al. NPJ Sci Food. 2025;9(NA). PMC12022338, F6

The columns from left to right indicate the CG1, CG3, and CG5, respectively. The red and blue colors represent up-regulated and down-regulated metabolites.CG1: CGE aging for 1 year, CG3: CGE aging for 3 years, CG5: CGE aging for 5 years
